# acetate:CoA ligase (AMP-forming)
KEGG reaction R00235

[Equation]
ATP + Acetate + CoA <=> AMP + Diphosphate + Acetyl-CoA

[Compounds]
  ATP (C00002, C10H16N5O13P3)
  CoA (C00010, C21H36N7O16P3S)
  Diphosphate (C00013, H4P2O7)
  AMP (C00020, C10H14N5O7P)
  Acetyl-CoA (C00024, C23H38N7O17P3S)
  Acetate (C00033, C2H4O2)

[Substrate-product pairs]
  CoA / Acetyl-CoA (RC00004)
  Acetyl-CoA / Acetate (RC00012)

[Pathways]
  Glycolysis / Gluconeogenesis (map00010)
  Glyoxylate and dicarboxylate metabolism (map00630)
  Methane metabolism (map00680)
  Other carbon fixation pathways (map00720)
  Metabolic pathways (map01100)
  Biosynthesis of secondary metabolites (map01110)
  Microbial metabolism in diverse environments (map01120)
  Carbon metabolism (map01200)

[Modules]
  Methanogenesis, acetate => methane (M00357)

[Enzymes]
  acetate---CoA ligase (EC 6.2.1.1)

[Orthologs]
  acetyl-CoA synthetase (ACSS1_2, acs, K01895): human ACSS2, ACSS1; budding yeast ACS1, ACS2; Arabidopsis ACS; E. coli acs
  acetate/butyrate---CoA ligase (AAE7, ACN1, K01913): Arabidopsis AAE7

[Comment]
  two-step reaction (see R00316+R00236)

[Cross-references]
  RHEA: 23179
